MNXR174250: oleoyl-[acyl-carrier-protein] hydrolase

Reaction: (9Z)-octadecenoate (MNXM1364393) + ACP (MNXM740696) = O-(S-(9Z)-octadecenoylpantetheine-4'-phosphoryl)-L-serine residue (MNXM728702) + H2O (WATER)
Not balanced or not checked.
Compounds:
- (9Z)-octadecenoate (MNXM1364393; chebi:30823), C18H33O2, charge -1, SMILES CCCCCCCC/C=C\CCCCCCCC(=O)[O-]
- ACP (MNXM740696; seedM:cpd11493)
- O-(S-(9Z)-octadecenoylpantetheine-4'-phosphoryl)-L-serine residue (MNXM728702; chebi:78783), C32H57N3O9PS*2, charge -1, SMILES [*]N[C@@H](COP(=O)([O-])OCC(C)(C)[C@@H](O)C(=O)NCCC(=O)NCCSC(=O)CCCCCCC/C=C\CCCCCCCC)C([*])=O
- H2O (WATER; mnx:WATER), H2O, charge 0, SMILES [H]O[H]
EC numbers: 3.1.2.14 (oleoyl-[acyl-carrier-protein] hydrolase)

The same reaction in each source database:
- ModelSEED rxn17803 (oleoyl-[acyl-carrier-protein] hydrolase; 3.1.2.14-RXN.c; Acyl-[acyl-carrier protein] hydrolase; S-acyl fatty acid synthase thioesterase; acyl-ACP-hydrolase; acyl-[acyl-carrier-protein] hydrolase; acyl-acyl carrier protein hydrolase; oleoyl-ACP thioesterase; oleoyl-[acyl-carrier protein] hydrolase; oleoyl-acyl carrier protein thioesterase): H2O + H+ + Oleoyl-ACPs = Oleate + ACP
- ModelSEED rxn27551 (oleoyl-[acyl-carrier-protein] hydrolase; 3.1.2.14-RXN.d; Acyl-[acyl-carrier protein] hydrolase; S-acyl fatty acid synthase thioesterase; acyl-ACP-hydrolase; acyl-[acyl-carrier-protein] hydrolase; acyl-acyl carrier protein hydrolase; oleoyl-ACP thioesterase; oleoyl-[acyl-carrier protein] hydrolase; oleoyl-acyl carrier protein thioesterase): H2O + H+ + Oleoyl-ACPs = Oleate + ACP
